Relations of Homo sapiens AMPD2 in Recon X, through Pathway Commons
These relations were computed from reaction records, so a cited paper may support only one of the underlying steps.

AMPD2 catalyses a step that follows the step catalysed by AACS [PMID 1400401, 1429593, 2345176, 7061490, 7646062, 9857047 and 5 more]; ACOT12 [PMID 238571, 1400401, 2345176, 2901103, 10843999, 14086739]; ACSBG2 [PMID 1400401, 1429593, 2345176, 7646062, 9857047, 10954726 and 5 more]; ACSL1 [PMID 1400401, 1429593, 1531127, 2345176, 7646062, 9857047 and 5 more]; ACSL3 [PMID 1400401, 1429593, 1531127, 2345176, 7646062, 9857047 and 9 more]; ACSL4 [PMID 1400401, 1429593, 2345176, 9857047, 11889465, 12525535 and 3 more]; ACSL5 [PMID 1400401, 1429593, 1531127, 2345176, 9857047, 10548543 and 2 more]; ACSS2 [PMID 1400401, 1429593, 2345176, 7646062, 9857047, 10843999 and 2 more]; ADK [PMID 970863, 1400401, 2345176, 7646062, 15646034]; ADSL [PMID 1302001, 1400401, 1429593, 2004782, 2345176, 7646062 and 5 more]; AK1 [PMID 1400401, 2345176]; AK5 [PMID 1400401, 2345176, 9434148]; AK7 [PMID 1400401, 2345176]; ALDH1A3 [PMID 1400401, 2345176, 11579996, 11946484]; ALDH3A1 [PMID 1400401, 2345176, 11579996, 11946484]; ALDH3B1 [PMID 1400401, 2345176, 11579996, 11946484]; ALDH3B2 [PMID 1400401, 2345176, 11579996, 11946484]; APRT [PMID 457664, 1400401, 1429593, 2345176, 7056730, 7646062 and 5 more]; ASNS [PMID 1400401, 1429593, 2345176, 2564390, 2886907, 7646062 and 2 more]; BAAT [PMID 1400401, 2345176, 11980911]; BPNT1 [PMID 1400401, 1429593, 2345176, 7646062, 9857047, 10224133 and 1 more]; ENPP1 [PMID 1315502, 1400401, 1429593, 2345176, 7646062, 8001561 and 2 more]; FAM227B [PMID 448355, 487087, 1400401, 2345176]; FASN [PMID 1400401, 2345176, 9759482, 14598172, 18406340]; GALK1 [PMID 448355, 487087, 1400401, 2345176].
AMPD2 catalyses a step that follows the step catalysed by GMPS [PMID 1400401, 1429593, 2345176, 7646062, 7706277, 8089153 and 3 more]; GPD2 [PMID 1400401, 1924964, 2009071, 2345176, 2884217, 7341659 and 1 more]; HLCS [PMID 1400401, 1429593, 2345176, 7732023, 9630604, 9857047 and 6 more]; LEFTY1 [PMID 438652, 1400401, 2345176, 6173037, 10749848, 10884298 and 1 more]; NADSYN1 [PMID 1400401, 1429593, 2345176, 7646062, 9857047, 12547821 and 1 more]; NUDT2 [PMID 1400401, 2345176, 7767787, 9479504]; NUDT5 [PMID 1400401, 1429593, 2345176, 7646062, 9857047, 10567213 and 7 more]; OXSM [PMID 1400401, 2345176, 9759482, 14598172, 18406340]; PDE10A [PMID 1400401, 1429593, 2345176, 8562305, 8884271, 9102399 and 26 more]; PDE11A [PMID 1400401, 1429593, 2345176, 8562305, 8884271, 9102399 and 26 more]; PDE1B [PMID 1400401, 1429593, 2345176, 8562305, 8884271, 9102399 and 26 more]; PDE1C [PMID 1400401, 1429593, 2345176, 8562305, 8884271, 9102399 and 26 more]; PDE3A [PMID 1400401, 1429593, 2345176, 8562305, 8884271, 9102399 and 26 more]; PDE4A [PMID 1400401, 1429593, 2345176, 8562305, 8884271, 9102399 and 26 more]; PDE4B [PMID 1400401, 1429593, 2345176, 8562305, 8884271, 9102399 and 26 more]; PDE4D [PMID 1400401, 1429593, 2345176, 8562305, 8884271, 9102399 and 26 more]; PDE7B [PMID 1400401, 1429593, 2345176, 8562305, 8884271, 9102399 and 26 more]; PDE8B [PMID 1400401, 1429593, 2345176, 8562305, 8884271, 9102399 and 26 more]; PPCS [PMID 1400401, 1429593, 2345176, 7646062, 9857047, 11923312 and 2 more]; PRPS1 [PMID 1400401, 1429593, 2345176, 4328836, 7646062, 8253776 and 2 more]; PRPS2 [PMID 1400401, 1429593, 2345176, 4328836, 7646062, 8253776 and 2 more]; PYCR1 [PMID 438652, 1400401, 2345176, 6173037, 10749848, 10884298 and 1 more]; PYCR2 [PMID 438652, 1400401, 2345176, 6173037, 10749848, 10884298 and 1 more]; PYCR3 [PMID 438652, 1400401, 2345176, 6173037, 10749848, 10884298 and 1 more]; SEPHS1 [PMID 1400401, 2345176, 6461656, 7646062, 8811175, 15646034].
AMPD2 catalyses a step that follows the step catalysed by SLC27A2 [PMID 1400401, 1429593, 2345176, 7646062, 9857047, 10198260 and 11 more]; SLC27A3 [PMID 1400401, 2345176, 16357361, 16868315, 17495600, 17901542]; SLC27A4 [PMID 9, 2009, 1400401, 2345176, 7646062, 10518211 and 8 more]; SLC27A5 [PMID 1400401, 1429593, 2345176, 7646062, 9857047, 10479480 and 7 more]; SLC27A6 [PMID 1400401, 2345176, 16357361, 16868315, 17495600, 17901542].
AMPD2 catalyses a step that precedes the step catalysed by ADSS2 [PMID 1400401, 1429593, 1592113, 2004783, 2345176, 7646062 and 3 more]; AKR1A1 [PMID 1400401, 2345176, 12009299, 12669231]; AKR1B1 [PMID 1400401, 2345176, 12009299, 12669231]; ATIC [PMID 1400401, 2345176, 9378707, 11948179, 14966129]; CTPS1 [PMID 1400401, 2345176]; DCTD [PMID 1400401, 2345176, 7642519, 7685356]; GLUL [PMID 1400401, 1429593, 2345176, 7646062, 8551033, 9359847 and 4 more]; HIBCH [PMID 1400401, 2345176, 3888072]; IMPDH1 [PMID 1400401, 1429593, 2345176, 2902093, 7646062, 7763314 and 4 more]; IMPDH2 [PMID 1400401, 1429593, 2345176, 7646062, 7763314, 7903306 and 3 more]; LGSN [PMID 1400401, 2345176]; NT5C2 [PMID 1383219, 1400401, 1429593, 2159925, 2345176, 2549385 and 9 more]; PNPO [PMID 1400401, 2345176, 6380540]; RHBG [PMID 1400401, 1417776, 2345176, 8595899, 10444453, 11024028 and 3 more]; SLC12A1 [PMID 1400401, 2345176, 7629105, 8640224, 10617769, 12657561 and 1 more]; SLC12A4 [PMID 1400401, 2345176, 8663127, 10187864, 10347194, 10600773 and 2 more]; SLC12A6 [PMID 1400401, 2345176, 8663127, 10187864, 10347194, 10600773 and 2 more]; SLC12A7 [PMID 1400401, 2345176, 8663127, 10187864, 10347194, 10600773 and 2 more]; SLC24A2 [PMID 1400401, 2345176, 9478004, 10484410, 10662833, 11294880 and 2 more]; SLC9A1 [PMID 1400401, 2345176, 2536298, 2581505, 7631746, 8199403 and 3 more]; SLC9A2 [PMID 1400401, 2345176, 2536298, 2581505, 7631746, 8199403 and 3 more]; SLC9A3 [PMID 1400401, 2345176, 2536298, 2581505, 7631746, 8199403 and 3 more].
AMPD2 controls consumption of adenosine 5'-monophosphate [PMID 1400401, 2345176].
AMPD2 controls production of IMP(2-) [PMID 1400401, 1429593, 2345176, 7646062, 9857047, 15646034]; ammonium [PMID 1400401, 1429593, 2345176, 7646062, 9857047, 15646034].